Pathway figure: Heatmap of DEPs participated in the mevalonate (MEV) and methylerythritol phosphate (MEP) pathways of terpenoid biosynthesis
Paper: Physiological, Proteomic, and Resin Yield-Related Genes Expression Analysis Provides Insights into the Mechanisms Regulating Resin Yield in Masson Pine. Zhengchun Li, et al. Int J Mol Sci. 2023 Sep;24(18):13813. PMC10531451, F6
Automatic matches of the figure's words to Homo sapiens gene names (unchecked): MVD, C5, KLHL27

Caption: Heatmap of DEPs participated in the mevalonate (MEV) and methylerythritol phosphate (MEP) pathways of terpenoid biosynthesis. Up- and down-regulated DEPs were indicated by red and blue colors, respectively. Nonsignificant proteins were indicated by a gray color. The cells (from left to right) in the heatmap represent the comparison groups of HM3 vs. LM3, HM8 vs. LM8, HM8 vs. HM3, and LM8 vs. LM3, respectively. AACT: acetyl-CoA C-acetyltransferase; HMGS: hydroxymethylglutaryl-CoA synthase; HMGR: hydroxymethylglutaryl-CoA reductase; MK: mevalonate kinase; PMK: phosphomevalonate kinase; MVD: diphosphomevalonate decarboxylase; DXS: 1-deoxy-D-xylulose-5-phosphate synthase; DXR: 1-deoxy-D-xylulose-5-phosphate reductoisomerase; MCT: 2-C-methyl-D-erythritol 4-phosphate cytidylyltransferase; CMK: 4-diphosphocytidyl-2-C-methyl-D-erythritol kinase; MDS: 2-C-methyl-D-erythritol 2, 4-cyclodiphosphate synthase; HDS: 4-hydroxy-3-methylbut-2-enyl-diphosphate synthase; HDR: 4-hydroxy-3-methylbut-2-enyl-diphosphate reductase; IDI: isopentenyl-diphosphate Delta-isomerase; FPPS: farnesyl pyrophosphate synthase; GPPS: geranyl diphosphate synthase; GGPPS: geranylgeranyl diphosphate synthase; TPS: terpene synthase; CYP720B: Cytochrome 720B.
